ARG transport in Acinetobacter baumannii ATCC 19606 = CIP 70.34 = JCM 6841
Subsystem of Curated model of A. baumannii ATCC 19606 (BioModels MODEL2406250008), a genome-scale metabolic model of Acinetobacter baumannii ATCC 19606 = CIP 70.34 = JCM 6841. It holds 1 reaction and 2 genes.

1. L-Arginine ABC transporter (R950)
   External L-Arginine [extracellular] + ATP [cytoplasm] -> L-Arginine [cytoplasm] + ADP [cytoplasm] + Orthophosphate [cytoplasm]
   Genes: PROKKA_03277 and PROKKA_03274

Genes: PROKKA_03277, PROKKA_03274